Relations of Homo sapiens CDK9 in PhosphoSitePlus, through Pathway Commons

CDK9 changes the state of POLR2A [PMID 2944599, 7853496, 9407024, 9857195, 10364292, 10733565 and 87 more].
CDK9 controls phosphorylation of ACTL6A [PMID 17081983, 20068231, 20363803, 20860994, 21406692, 21712546 and 20 more]; AFF4 [PMID 17081983, 18669648, 19651622, 37063434]; AR [PMID 7565807, 12015328, 15684382, 17043241, 17325038, 20980437 and 18 more]; BORA [PMID 19664994, 21983960, 22617229, 23186163, 23312004, 23749302 and 5 more]; H1-1 [PMID 20551309, 21406692, 24719451]; H1-4 [PMID 16377619, 17081983, 19651622, 20068231, 20860994, 21406692 and 8 more]; MDM2 [PMID 11504915, 11715018, 11850850, 11960368, 11983168, 15001356 and 50 more]; MED1 [PMID 16314496, 18452278, 21552520, 23749302, 23850489, 24275569 and 4 more]; NCOA2 [PMID 19664994, 20068231, 20071362, 20363803, 20393185, 21406692 and 20 more]; OGFOD1 [PMID 34298635]; POLR2A [PMID 10364292, 10886368, 10958691, 10995388, 11425311, 12721286 and 71 more]; PPARG [PMID 9030579, 9099735, 11733495, 15507114, 16574647, 17101779 and 11 more]; RB1 [PMID 1756735, 8626527, 9190208, 9315635, 10069453, 10962560 and 122 more]; RCHY1 [PMID 23603988]; SIRT1 [PMID 15302935, 16964243, 17081983, 17924679, 18187866, 18669648 and 41 more]; SMAD1 [PMID 9335504, 17289590, 19914168, 27014871]; SMAD3 [PMID 9380693, 10197981, 15241418, 15520018, 16156666, 18032789 and 13 more]; SUPT5H [PMID 10757782, 16427012, 17924679, 18212344, 18220336, 18234856 and 55 more]; TP53 [PMID 1406679, 7596441, 8327466, 9254608, 9315650, 9372954 and 168 more]; TP73 [PMID 12676926, 15985436, 22002055, 36721000]; XRN2 [PMID 18669648, 20686112, 21712546, 21983960, 22617229, 23186163 and 8 more].
CDK9 has its phosphorylation controlled by ALK [PMID 36253486]; CDK2 [PMID 23140174, 26178009]; CDK7 [PMID 16109377, 20097925, 21533037, 23658523, 26178009, 28250118 and 2 more]; PRKACA [PMID 10958691, 18566585, 18691976, 19369195, 19651622, 20071362 and 15 more].